Cotylenin F
KEGG compound C09078

Properties:
- Formula: C33H54O11
- Exact mass: 626.3666
- Mol weight: 626.77

Classification:
- Phytochemical compounds > Terpenoids > Diterpenoids (C20) > Others

Cross-references:
- CAS: 58045-03-7
- PubChem: 11270
- ChEBI: 3902
- KNApSAcK: C00003418
- NIKKAJI: J14.633A
